Putative type II secretion system protein E (putative protein secretion protein for export E, gspE, UniProt P45759)

Organism: Escherichia coli K-12

Function:
Involved in a type II secretion system (T2SS, formerly general secretion pathway, GSP) for the export of proteins.

Reactions it takes part in:
Putative type II secretion system protein E => Putative type II secretion system protein E